Automatic matches of the figure's words to Homo sapiens gene names (unchecked): SPTA1, HPPD, HPD, CTSL, NLN, HPT, MRS2, PDP1

Caption: Tocopherol metabolic pathway [] with identified candidate genes in soybean. TAT: Tyrosine Aminotransferase; HPPD: Hydroxyphenylpyruvate Dioxygenase; GGDR: Geranylgeranyl Diphosphate Reductase; HPT: Homogentisate Phytyl Transferase; MPBQ-MT: methylphytylbenzoquinol methyltransferase; TC: tocopherol cyclase; γ-TMT: gamma tocopherol methyltransferase. MEP Pathway: methylerythritol 4-phosphate pathway.
Paper: QTL and Candidate Genes for Seed Tocopherol Content in ‘Forrest’ by ‘Williams 82’ Recombinant Inbred Line (RIL) Population of Soybean. Dounya Knizia, et al. Plants (Basel). 2022 May;11(9):1258. PMC9103746, F2
Pathway figure: QTL and Candidate Genes for Seed Tocopherol Content in ‘Forrest’ by ‘Williams 82’ Recombinant Inbred Line (RIL) Population of Soybean
